Text mining of the figure suggests these Homo sapiens genes: MAPKAPK2, ELK1, MBP, TAB1, IRAK1, IRAK2, TAB2, IL1A, IL1R1, MYD88, TRAF6, TAB3, IL1B, IRAK4, TOLLIP, IRF7, IL6, IFNG, MT-CO2, CCND1

Caption: This detailed map of IL-1 signaling presents the protein-protein interactions and the resulting cellular events. The colored nodes represent proteins having experimentally identified 3D structures and the white nodes are the proteins without 3D structures. The edges represent protein-protein interactions (straight/dashed arrows relate to available/unavailable 3D structures of proteins) or associations leading to cellular events such as cell cycle or gene expression (dashed arrows beginning with circular heads).
Paper: The Structural Pathway of Interleukin 1 (IL-1) Initiated Signaling Reveals Mechanisms of Oncogenic Mutations and SNPs in Inflammation and Cancer. Saliha Ece Acuner Ozbabacan, et al. PLoS Comput Biol. 2014 Feb;10(2):e1003470. PMC3923659, F2
Pathway figure: Structural Pathway of Interleukin 1 (IL-1) Initiated Signaling Reveals Mechanisms of Oncogenic Mutations and SNPs in Inflammation and Cancer
